Organism: Bacillus subtilis 168
Source: SubtiWiki

Genes in order:
1. yusV (BSU_32940): ABC transporter for the siderophores Fe-enterobactin, Fe-bacillibactin, schizokinen and arthrobactin  (ATP-binding protein)
2. yusU (BSU_32930): unknown

Repressed by: fur

Operon: yusV->yusU operon
